Liothyronine I 125 (USAN)
KEGG drug D04742
Also called: Triomet-125 (TN)

Properties
  Formula: C15H12I3NO4
  Exact mass: 644.7905
  Mol weight: 650.97

Efficacy
  Radioactive agent

Cross-references
  CAS: 24359-14-6
  PubChem: 47206563
  LigandBox: D04742
  J-GLOBAL: J16.720G
